isoprene biosynthesis I

Organisms with evidence: Phragmites australis, Populus, Populus alba, Pueraria montana lobata, Quercus robur
Source: MetaCyc
The source copy stores no step order; order and directions below are inferred from shared metabolites.

Identifier: PWY-6270
Pathway class: Hemiterpene Biosynthesis
Sub-pathways: methylerythritol phosphate pathway I
Expected taxonomic range: Embryophyta
Expected taxonomic range: Embryophyta
Key reactions: 1-hydroxy-2-methyl-2-(E)-butenyl 4-diphosphate synthase
References: PMID 12011357, 19324699, 12359528, 17084004, 17122071, 11743121, 11457950, 15286296, 11506373, 15848197, 16052321, 9305746, 11299379, 15653811, 17921528, 7768893, 17125733, 16899082

Summary:
Isoprene, a gaseous hydrocarbon, is emitted in substantial quantities by many different plant species from mosses to poplar trees [PMID 17921528]. Isoprene can affect atmospheric chemistry, and, under particular conditions, can contribute to ozone and aerosol formation in the atmosphere [PMID 17921528]. Ozone and aerosols both pose health threats to humans [PMID 17921528], and plant growth can also be reduced by elevated ozone levels [PMID 17084004].

There are a few potential biological explanations for isoprene emissions by plants. Isoprene appears to help protect plants against sun flecks that can rapidly raise leaf temperatures [PMID 11299379]. In addition, isoprene-emitting plants have increased tolerance to ozone and other reactive oxygen species (ROS) [PMID 11743121, 11457950, 12011357, 19324699]. But, the molecular mechanisms of these isoprene-mediated stress responses are still under investigation. One hypothesis is that isoprene stabilizes lipid membranes [PMID 17125733].

Levels of isoprene emission are affected by plant developmental stage, circadian rhythms [PMID 16899082, 17122071], and several environmental stimuli (reviewed in [PMID 17921528]). Notably, isoprene emissions rise in response to higher temperatures and are light-dependent [PMID 17921528]. The level of isoprene synthase (IspS) activity is correlated with the levels of isoprene emission, indicating that this enzyme is a key regulator of isoprene production. Its activity seems to be largely determined by transcript abundance. Isoprene emissions can also be affected by the level of DMAPP substrate availability, the level of reducing power and ATP, competition with PEP carboxylase for CO2 [Loreto07], and other factors (reviewed in [PMID 17921528]).

Isoprene biosynthesis occurs in the chloroplasts and isoprene synthase can be detected in this organelle in a Populus tremula x Populus alba hybrid [PMID 16052321] but extra-chloroplastic sources of DMAPP can also be utilized [PMID 15286296].

Developing a better understanding of isoprene emissions is necessary for understanding plant development and for predicting atmospheric conditions in the short and long term.

Reactions in order:
1. H+ + pyruvate + D-glyceraldehyde 3-phosphate => 1-deoxy-D-xylulose 5-phosphate + CO2 (EC 2.2.1.7; DXS-RXN)
   enzyme: 1-deoxy-D-xylulose-5-phosphate synthase [Croton stellatopilosus], encoded by dxs (A7BKB8)
   enzyme: 1-deoxyxylulose-5-phosphate synthase [Bacillus subtilis], encoded by dxs (BSU24270)
   enzyme: 1-deoxy-D-xylulose-5-phosphate synthase [Escherichia coli], encoded by dxs (b0420); cofactors: thiamine diphosphate; inhibited by fluoropyruvate (competitive), methyl-acetylphosphonate (competitive); located in cytosol
   enzyme: 1-deoxy-D-xylulose 5-phosphate synthase [Arabidopsis thaliana], encoded by CLA1 (At4g15560)
2. 1-deoxy-D-xylulose 5-phosphate + NADPH + H+ <=> 2-C-methyl-D-erythritol 4-phosphate + NADP+ (EC 1.1.1.267; DXPREDISOM-RXN)
   enzyme: 1-deoxy-D-ribulose 5-phosphate reductoisomerase [Brucella abortus], encoded by DRL (Q2YIM3)
   enzyme: 1-deoxy-D-xylulose 5-phosphate reductoisomerase [Plasmodium falciparum HB3], encoded by DXR (O96693); cofactors: Mg2+, Mn2+; inhibited by fosmidomycin, FR-900098
   enzyme: 1-deoxy-D-xylulose 5-phosphate reductoisomerase [Escherichia coli], encoded by dxr (b0173); cofactors: NADPH, Mn2+; inhibited by fosmidomycin; located in cytosol
   enzyme: 1-deoxy-D-xylulose 5-phosphate reductoisomerase [Arabidopsis thaliana], encoded by DXR (At5g62790); inhibited by fosmidomycin; located in chloroplast
   enzyme: 1-deoxy-D-xylulose 5-phosphate reductoisomerase [Croton stellatopilosus], encoded by MEPS (A4L795)
3. H+ + 2-C-methyl-D-erythritol 4-phosphate + CTP => 4-(cytidine 5'-diphospho)-2-C-methyl-D-erythritol + diphosphate (EC 2.7.7.60; 2.7.7.60-RXN)
   enzyme: 2-C-methyl-D-erythritol 4-phosphate cytidylyltransferase [Escherichia coli], encoded by ispD (b2747); cofactors: Mg2+; located in cytosol
   enzyme: 4-diphosphocytidyl-2C-methyl-D-erythritol synthase [Arabidopsis thaliana], encoded by MCT (At2g02500); activated by Ni2+, Ca2+, Co2+, Mn2+, Mg2+
4. 4-(cytidine 5'-diphospho)-2-C-methyl-D-erythritol + ATP => H+ + 2-phospho-4-(cytidine 5'-diphospho)-2-C-methyl-D-erythritol + ADP (EC 2.7.1.148; 2.7.1.148-RXN)
   enzyme: 4-diphosphocytidyl-2-C-methyl-D-erythritol kinase [Solanum lycopersicum], encoded by YchB (P93841); activated by Mg2+
   enzyme: 4-(cytidine 5'-diphospho)-2-C-methyl-D-erythritol kinase [Escherichia coli], encoded by ispE (b1208); cofactors: Mg2+; located in cytosol
5. 2-phospho-4-(cytidine 5'-diphospho)-2-C-methyl-D-erythritol => 2-C-methyl-D-erythritol-2,4-cyclodiphosphate + CMP (EC 4.6.1.12; RXN0-302)
   enzyme: 2C-methyl-D-erythritol 2,4-cyclodiphosphate synthase [Arabidopsis thaliana], encoded by IspF (At1g63970)
   enzyme: 2-C-methyl-D-erythritol 2,4-cyclodiphosphate synthase [Escherichia coli], encoded by ispF (b2746); cofactors: Mn2+; located in cytosol
6. 2-C-methyl-D-erythritol-2,4-cyclodiphosphate + a reduced flavodoxin => (E)-4-hydroxy-3-methylbut-2-en-1-yl diphosphate + an oxidized flavodoxin + H2O + H+ (EC 1.17.7.3; RXN-15878)
   enzyme: 1-hydroxy-2-methyl-2-(E)-butenyl 4-diphosphate synthase [Escherichia coli], encoded by ispG (b2515); cofactors: a [4Fe-4S] iron-sulfur cluster, Mn2+; located in cytosol
7. (E)-4-hydroxy-3-methylbut-2-en-1-yl diphosphate + 2 reduced ferredoxin [iron-sulfur] cluster + 2 H+ => isopentenyl diphosphate + 2 oxidized ferredoxin [iron-sulfur] cluster + H2O (EC 1.17.7.4; ISPH2-RXN)
   enzyme: isopentenyl-diphosphate:NAD(P)+ oxidoreductase [Arabidopsis thaliana], encoded by IspH (At4g34350); located in plastid stroma
   enzyme: isopentenyl-diphosphate:NAD(P)+ oxidoreductase [Escherichia coli], encoded by ispH (b0029); cofactors: FAD, Co2+; located in cytosol
8. isopentenyl diphosphate <=> prenyl diphosphate (EC 5.3.3.2; IPPISOM-RXN)
   enzyme: IPP isomerase [Saccharomyces cerevisiae], encoded by IDI1 (YPL117C); located in cytoplasm
   enzyme: isopentenyl diphosphate isomerase [Arabidopsis thaliana], encoded by IPP2 (At3g02780), IPP1 (At5g16440)
   enzyme: isopentenyl-diphosphate delta-isomerase [Homo sapiens], encoded by IDI1 (Q13907); activated by Mg2+ (allosteric); located in peroxisome
   enzyme: isopentenyl-diphosphate Δ-isomerase [Escherichia coli], encoded by idi (b2889); cofactors: Zn2+, Mg2+; inhibited by bromohydrin of isopentenyl pyrophosphate, iodoacetamide; located in cytosol
   enzyme: isopentenyl-diphosphate delta-isomerase [Homo sapiens], encoded by IDI2 (Q9BXS1); located in peroxisome
   enzyme: isopentenyl-diphosphate δ-isomerase [Sulfolobus shibatae], encoded by fni (J5U23_00185); cofactors: Mg2+, FMN
   enzyme: isopentenyl pyrophosphate isomerase, gene not recorded
   enzyme: IPP isomerase [Halobacterium sp. NRC-1], encoded by idiA (A0A4D6GUU4)
   enzyme: IPP isomerase [Methanocaldococcus jannaschii], encoded by fni (MJ0862)
9. (E)-4-hydroxy-3-methylbut-2-en-1-yl diphosphate + 2 reduced ferredoxin [iron-sulfur] cluster + 2 H+ => prenyl diphosphate + 2 oxidized ferredoxin [iron-sulfur] cluster + H2O (EC 1.17.7.4; RXN0-884)
   enzyme: dimethylallyl-diphosphate:NAD(P)+ oxidoreductase [Escherichia coli], encoded by ispH (b0029); cofactors: FAD, Co2+; activated by pamidronate; inhibited by EDTA; located in cytosol
   enzyme: dimethylallyl-diphosphate:NAD(P)+ oxidoreductase [Arabidopsis thaliana], encoded by IspH (At4g34350); located in plastid stroma
   follows step 6
10. prenyl diphosphate => isoprene + diphosphate (EC 4.2.3.27; 4.2.3.27-RXN)
   enzyme: isoprene synthase [Populus alba], encoded by IspS (Q50L36); cofactors: Mg2+
   follows step 8

Genes (23): dxs, CLA1, DRL, DXR, dxr, MEPS, ispD, MCT, YchB, ispE, IspF, ispF, ispG, IspH, ispH, IDI1, IPP2, idi, IDI2, fni, IPP1, idiA, IspS
